Trifluralin
Mus musculus, Comparative Toxicogenomics Database, MeSH D014274

Interactions in context:
- Trifluralin binds to and results in increased activity of NR1I2 protein (PMID 21115097, 33049310)
- Trifluralin binds to and results in increased activity of PPARG protein (PMID 33049310)
